Organism: Mus musculus

Ligands in cell-cell communication lists:
- Slc10a4+Chat: listed by CellChatDB v2; Ach signalling; non-protein signaling; PMID 33674322, 25176177
- Slc18a3+Chat: listed by CellChatDB v2; Ach signalling; non-protein signaling; PMID 33674322
- Slc5a7+Chat: listed by CellChatDB v2; Ach signalling; non-protein signaling; PMID 33674322

Receptor: Chrna3+Chrnb4